glyoxylate reductase (NADP(+))
Rhea reaction RHEA:10992

Enzyme classification: EC 1.1.1.79, glyoxylate reductase (NADP(+))
Equation: glycolate + NADP(+) = glyoxylate + NADPH + H(+)
Left side:
- glycolate: CHEBI:29805; formula C2H3O3, charge -1; SMILES O=C([O-])CO
- NADP(+) [NADP(3−)]: CHEBI:58349; formula C21H25N7O17P3, charge -3; SMILES NC(=O)c1ccc[n+]([C@@H]2O[C@H](COP(=O)([O-])OP(=O)([O-])OC[C@H]3O[C@@H](n4cnc5c(N)ncnc54)[C@H](OP(=O)([O-])[O-])[C@@H]3O)[C@@H](O)[C@H]2O)c1
Right side:
- glyoxylate: CHEBI:36655; formula C2HO3, charge -1; SMILES O=CC(=O)[O-]
- NADPH [NADPH(4−)]: CHEBI:57783; formula C21H26N7O17P3, charge -4; SMILES NC(=O)C1=CN([C@@H]2O[C@H](COP(=O)([O-])OP(=O)([O-])OC[C@H]3O[C@@H](n4cnc5c(N)ncnc54)[C@H](OP(=O)([O-])[O-])[C@@H]3O)[C@@H](O)[C@H]2O)C=CC1
- H(+) [hydron]: CHEBI:15378; formula H, charge 1; SMILES [H+]
Reaction SMILES (left to right): O=C([O-])CO.NC(=O)C1=CC=C[N+]([C@@H]2O[C@H](COP(=O)([O-])OP(=O)([O-])OC[C@H]3O[C@@H](N4C=NC5=C4N=CN=C5N)[C@H](OP(=O)([O-])[O-])[C@@H]3O)[C@@H](O)[C@H]2O)=C1>>[H]C(=O)C(=O)[O-].NC(=O)C1=CN([C@@H]2O[C@H](COP(=O)([O-])OP(=O)([O-])OC[C@H]3O[C@@H](N4C=NC5=C4N=CN=C5N)[C@H](OP(=O)([O-])[O-])[C@@H]3O)[C@@H](O)[C@H]2O)C=CC1.[H+]
Status: approved, chemically balanced.
Gene Ontology function: GO:0030267 glyoxylate reductase (NADPH) activity
Cross-references: EcoCyc GLYOXYLATE-REDUCTASE-NADP%2b-RXN; MetaCyc GLYOXYLATE-REDUCTASE-NADP%2b-RXN; Reactome R-HSA-389826.4; KEGG R00465

Enzymes curated in Swiss-Prot (118 proteins, 69 organisms):
- Arabidopsis thaliana (Mouse-ear cress): GLYR2, Glyoxylate/succinic semialdehyde reductase 2, chloroplastic (F4I907; experimental; PMID:18495639); HPR2, Glyoxylate/hydroxypyruvate reductase A HPR2 (Q9CA90; experimental; PMID:18952776); HPR3, Glyoxylate/hydroxypyruvate reductase HPR3 (Q9LE33; physiological direction right-to-left; curator inference; PMID:21205613); GLYR1, Glyoxylate/succinic semialdehyde reductase 1 (Q9LSV0; experimental)
- Escherichia coli (strain K12): ghrB, Glyoxylate/hydroxypyruvate reductase B (P37666; experimental; PMID:11237876); ghrA, Glyoxylate/hydroxypyruvate reductase A (P75913; experimental; PMID:11237876)
- Homo sapiens (Human): GRHPR, Glyoxylate reductase/hydroxypyruvate reductase (Q9UBQ7; experimental; PMID:10484776, PMID:10524214)
- Saccharomyces cerevisiae (strain ATCC 204508 / S288c) (Baker's yeast): GOR1, Glyoxylate reductase 1 (P53839; physiological direction right-to-left; experimental; PMID:17173333)
- Vitis vinifera (Grape): 2KGR, Glyoxylate/hydroxypyruvate/pyruvate reductase 2KGR (A5CAL1; physiological direction right-to-left; experimental; PMID:31488549)
- Citrobacter koseri (strain ATCC BAA-895 / CDC 4225-83 / SGSC4696): ghrA, Glyoxylate/hydroxypyruvate reductase A (A8AI49; by sequence model); ghrB, Glyoxylate/hydroxypyruvate reductase B (A8ARD9; by sequence model)
- Cronobacter sakazakii (strain ATCC BAA-894) (Enterobacter sakazakii): ghrA, Glyoxylate/hydroxypyruvate reductase A (A7MFZ8; by sequence model); ghrB, Glyoxylate/hydroxypyruvate reductase B (A7MKR1; by sequence model)
- Enterobacter agglomerans (Erwinia herbicola) (Pantoea agglomerans): tkrA, Glyoxylate/hydroxypyruvate reductase B (P58000)
- Enterobacter sp. (strain 638): ghrB, Glyoxylate/hydroxypyruvate reductase B (A4W577; by sequence model); ghrA, Glyoxylate/hydroxypyruvate reductase A (A4W948; by sequence model)
- Erwinia tasmaniensis (strain DSM 17950 / CFBP 7177 / CIP 109463 / NCPPB 4357 / Et1/99): ghrB, Glyoxylate/hydroxypyruvate reductase B (B2VCD1; by sequence model)
- Escherichia coli (strain 55989 / EAEC): ghrB, Glyoxylate/hydroxypyruvate reductase B (B7L6W9; by sequence model); ghrA, Glyoxylate/hydroxypyruvate reductase A (B7LFE3; by sequence model)
- Escherichia coli (strain ATCC 8739 / DSM 1576 / NBRC 3972 / NCIMB 8545 / WDCM 00012 / Crooks): ghrA, Glyoxylate/hydroxypyruvate reductase A (B1IV68; by sequence model); ghrB, Glyoxylate/hydroxypyruvate reductase B (B1IZP1; by sequence model)
- Escherichia coli (strain K12 / DH10B): ghrB, Glyoxylate/hydroxypyruvate reductase B (B1X8G8; by sequence model); ghrA, Glyoxylate/hydroxypyruvate reductase A (B1X9E7; by sequence model)
- Escherichia coli (strain K12 / MC4100 / BW2952): ghrA, Glyoxylate/hydroxypyruvate reductase A (C4ZRX4; by sequence model); ghrB, Glyoxylate/hydroxypyruvate reductase B (C4ZXE2; by sequence model)
- Escherichia coli (strain SE11): ghrB, Glyoxylate/hydroxypyruvate reductase B (B6I3C3; by sequence model); ghrA, Glyoxylate/hydroxypyruvate reductase A (B6I9A9; by sequence model)
- Escherichia coli (strain SMS-3-5 / SECEC): ghrA, Glyoxylate/hydroxypyruvate reductase A (B1LIY1; by sequence model); ghrB, Glyoxylate/hydroxypyruvate reductase B (B1LJB3; by sequence model)
- Escherichia coli (strain UTI89 / UPEC): ghrB, Glyoxylate/hydroxypyruvate reductase B (Q1R543; by sequence model); ghrA, Glyoxylate/hydroxypyruvate reductase A (Q1RDC8; by sequence model)
- Escherichia coli O127:H6 (strain E2348/69 / EPEC): ghrB, Glyoxylate/hydroxypyruvate reductase B (B7ULB4; by sequence model); ghrA, Glyoxylate/hydroxypyruvate reductase A (B7UP47; by sequence model)
- Escherichia coli O139:H28 (strain E24377A / ETEC): ghrB, Glyoxylate/hydroxypyruvate reductase B (A7ZTA0; by sequence model)
- Escherichia coli O157:H7: tkrA, Glyoxylate/hydroxypyruvate reductase B (P58220); ghrA, Glyoxylate/hydroxypyruvate reductase A (Q8X9K1; by sequence model)
- Escherichia coli O157:H7 (strain EC4115 / EHEC): ghrB, Glyoxylate/hydroxypyruvate reductase B (B5YVK6; by sequence model); ghrA, Glyoxylate/hydroxypyruvate reductase A (B5YVQ3; by sequence model)
- Escherichia coli O17:K52:H18 (strain UMN026 / ExPEC): ghrA, Glyoxylate/hydroxypyruvate reductase A (B7N3I0; by sequence model); ghrB, Glyoxylate/hydroxypyruvate reductase B (B7NEK6; by sequence model)
- Escherichia coli O1:K1 / APEC: ghrA, Glyoxylate/hydroxypyruvate reductase A (A1A9T1; by sequence model); ghrB, Glyoxylate/hydroxypyruvate reductase B (A1AH96; by sequence model)
- Escherichia coli O45:K1 (strain S88 / ExPEC): ghrB, Glyoxylate/hydroxypyruvate reductase B (B7MER0; by sequence model); ghrA, Glyoxylate/hydroxypyruvate reductase A (B7MIH3; by sequence model)
- Escherichia coli O6:H1 (strain CFT073 / ATCC 700928 / UPEC): ghrB, Glyoxylate/hydroxypyruvate reductase B (Q8FCF1; by sequence model); ghrA, Glyoxylate/hydroxypyruvate reductase A (Q8FIT1; by sequence model)
- Escherichia coli O6:K15:H31 (strain 536 / UPEC): ghrB, Glyoxylate/hydroxypyruvate reductase B (Q0TBP9; by sequence model); ghrA, Glyoxylate/hydroxypyruvate reductase A (Q0TJ41; by sequence model)
- Escherichia coli O7:K1 (strain IAI39 / ExPEC): ghrA, Glyoxylate/hydroxypyruvate reductase A (B7NLA1; by sequence model); ghrB, Glyoxylate/hydroxypyruvate reductase B (B7NP49; by sequence model)
- Escherichia coli O8 (strain IAI1): ghrB, Glyoxylate/hydroxypyruvate reductase B (B7M3H6; by sequence model); ghrA, Glyoxylate/hydroxypyruvate reductase A (B7M907; by sequence model)
- Escherichia coli O81 (strain ED1a): ghrA, Glyoxylate/hydroxypyruvate reductase A (B7MTG4; by sequence model); ghrB, Glyoxylate/hydroxypyruvate reductase B (B7N1K7; by sequence model)
- Escherichia coli O9:H4 (strain HS): ghrA, Glyoxylate/hydroxypyruvate reductase A (A7ZYY6; by sequence model); ghrB, Glyoxylate/hydroxypyruvate reductase B (A8A609; by sequence model)
- Escherichia fergusonii (strain ATCC 35469 / DSM 13698 / CCUG 18766 / IAM 14443 / JCM 21226 / LMG 7866 / NBRC 102419 / NCTC 12128 / CDC 0568-73): ghrA, Glyoxylate/hydroxypyruvate reductase A (B7LTA2; by sequence model); ghrB, Glyoxylate/hydroxypyruvate reductase B (B7LTG7; by sequence model)
- Klebsiella pneumoniae subsp. pneumoniae (strain ATCC 700721 / MGH 78578): ghrA, Glyoxylate/hydroxypyruvate reductase A (A6T7B8; by sequence model); ghrB, Glyoxylate/hydroxypyruvate reductase B (A6TFG7; by sequence model)
- Klebsiella variicola (strain 342) (Klebsiella pneumoniae): ghrB, Glyoxylate/hydroxypyruvate reductase B (B5XMZ4; by sequence model); ghrA, Glyoxylate/hydroxypyruvate reductase A (B5XXL3; by sequence model)
- Mus musculus (Mouse): Grhpr, Glyoxylate reductase/hydroxypyruvate reductase (Q91Z53)
- Pectobacterium atrosepticum (strain SCRI 1043 / ATCC BAA-672) (Erwinia carotovora subsp. atroseptica): ghrB, Glyoxylate/hydroxypyruvate reductase B (Q6DB24; by sequence model)
- Pectobacterium carotovorum subsp. carotovorum (strain PC1): ghrB, Glyoxylate/hydroxypyruvate reductase B (C6DJ88; by sequence model)
- Photorhabdus laumondii subsp. laumondii (strain DSM 15139 / CIP 105565 / TT01) (Photorhabdus luminescens subsp. laumondii): ghrA, Glyoxylate/hydroxypyruvate reductase A (Q7N571; by sequence model)
- Salmonella agona (strain SL483): ghrB, Glyoxylate/hydroxypyruvate reductase B (B5EX58; by sequence model); ghrA, Glyoxylate/hydroxypyruvate reductase A (B5F974; by sequence model)
- Salmonella arizonae (strain ATCC BAA-731 / CDC346-86 / RSK2980): ghrA, Glyoxylate/hydroxypyruvate reductase A (A9MH27; by sequence model)
- Salmonella choleraesuis (strain SC-B67): ghrB, Glyoxylate/hydroxypyruvate reductase B (Q57IH8; by sequence model); ghrA, Glyoxylate/hydroxypyruvate reductase A (Q57QM2; by sequence model)
- Salmonella dublin (strain CT_02021853): ghrA, Glyoxylate/hydroxypyruvate reductase A (B5FL30; by sequence model); ghrB, Glyoxylate/hydroxypyruvate reductase B (B5FLC2; by sequence model)
- Salmonella enteritidis PT4 (strain P125109): ghrA, Glyoxylate/hydroxypyruvate reductase A (B5QY30; by sequence model); ghrB, Glyoxylate/hydroxypyruvate reductase B (B5R4N3; by sequence model)
- Salmonella gallinarum (strain 287/91 / NCTC 13346): ghrA, Glyoxylate/hydroxypyruvate reductase A (B5RBG3; by sequence model); ghrB, Glyoxylate/hydroxypyruvate reductase B (B5RGN1; by sequence model)
- Salmonella heidelberg (strain SL476): ghrB, Glyoxylate/hydroxypyruvate reductase B (B4T938; by sequence model); ghrA, Glyoxylate/hydroxypyruvate reductase A (B4TEQ6; by sequence model)
- Salmonella newport (strain SL254): ghrB, Glyoxylate/hydroxypyruvate reductase B (B4SWJ5; by sequence model); ghrA, Glyoxylate/hydroxypyruvate reductase A (B4T2W6; by sequence model)
- Salmonella paratyphi A (strain AKU_12601): ghrA, Glyoxylate/hydroxypyruvate reductase A (B5BBF3; by sequence model); ghrB, Glyoxylate/hydroxypyruvate reductase B (B5BHT3; by sequence model)
- Salmonella paratyphi A (strain ATCC 9150 / SARB42): ghrA, Glyoxylate/hydroxypyruvate reductase A (Q5PGZ3; by sequence model); ghrB, Glyoxylate/hydroxypyruvate reductase B (Q5PLL9; by sequence model)
- Salmonella paratyphi B (strain ATCC BAA-1250 / SPB7): ghrB, Glyoxylate/hydroxypyruvate reductase B (A9MUT4; by sequence model); ghrA, Glyoxylate/hydroxypyruvate reductase A (A9N5T3; by sequence model)
- Salmonella paratyphi C (strain RKS4594): ghrB, Glyoxylate/hydroxypyruvate reductase B (C0Q1A7; by sequence model); ghrA, Glyoxylate/hydroxypyruvate reductase A (C0Q872; by sequence model)
- Salmonella schwarzengrund (strain CVM19633): ghrA, Glyoxylate/hydroxypyruvate reductase A (B4TSP5; by sequence model); ghrB, Glyoxylate/hydroxypyruvate reductase B (B4TZ41; by sequence model)
- Salmonella typhi: ghrB, Glyoxylate/hydroxypyruvate reductase B (Q8Z2A8; by sequence model); ghrA, Glyoxylate/hydroxypyruvate reductase A (Q8Z7M6; by sequence model)
- Salmonella typhimurium (strain LT2 / SGSC1412 / ATCC 700720): ghrB, Glyoxylate/hydroxypyruvate reductase B (Q8ZLA1; by sequence model); ghrA, Glyoxylate/hydroxypyruvate reductase A (Q8ZQ30; by sequence model)
- Serratia proteamaculans (strain 568): ghrB, Glyoxylate/hydroxypyruvate reductase B (A8G7S7; by sequence model); ghrA, Glyoxylate/hydroxypyruvate reductase A (A8GD46; by sequence model)
- Shigella boydii serotype 18 (strain CDC 3083-94 / BS512): ghrA, Glyoxylate/hydroxypyruvate reductase A (B2TTN6; by sequence model); ghrB, Glyoxylate/hydroxypyruvate reductase B (B2U573; by sequence model)
- Shigella boydii serotype 4 (strain Sb227): ghrB, Glyoxylate/hydroxypyruvate reductase B (Q31V71; by sequence model); ghrA, Glyoxylate/hydroxypyruvate reductase A (Q31Z89; by sequence model)
- Shigella dysenteriae serotype 1 (strain Sd197): ghrB, Glyoxylate/hydroxypyruvate reductase B (Q328L4; by sequence model); ghrA, Glyoxylate/hydroxypyruvate reductase A (Q32HN5; by sequence model)
- Shigella flexneri: ghrB, Glyoxylate/hydroxypyruvate reductase B (Q83PR3; by sequence model)
- Shigella flexneri serotype 5b (strain 8401): ghrB, Glyoxylate/hydroxypyruvate reductase B (Q0SZE5; by sequence model)
- Shigella sonnei (strain Ss046): ghrB, Glyoxylate/hydroxypyruvate reductase B (Q3YVT5; by sequence model); ghrA, Glyoxylate/hydroxypyruvate reductase A (Q3Z393; by sequence model)
- Yersinia enterocolitica serotype O:8 / biotype 1B (strain NCTC 13174 / 8081): ghrA, Glyoxylate/hydroxypyruvate reductase A (A1JRR3; by sequence model); ghrB, Glyoxylate/hydroxypyruvate reductase B (A1JT62; by sequence model)
- Yersinia pestis: ghrB, Glyoxylate/hydroxypyruvate reductase B (Q0W9V5; by sequence model)
- Yersinia pestis (strain Pestoides F): ghrB, Glyoxylate/hydroxypyruvate reductase B (A4TGN1; by sequence model)
- Yersinia pestis bv. Antiqua (strain Angola): ghrB, Glyoxylate/hydroxypyruvate reductase B (A9R4G6; by sequence model)
- Yersinia pestis bv. Antiqua (strain Antiqua): ghrB, Glyoxylate/hydroxypyruvate reductase B (Q1C3K4; by sequence model)
- Yersinia pestis bv. Antiqua (strain Nepal516): ghrB, Glyoxylate/hydroxypyruvate reductase B (Q1CD80; by sequence model)
- Yersinia pseudotuberculosis serotype I (strain IP32953): ghrB, Glyoxylate/hydroxypyruvate reductase B (Q663W4; by sequence model)
- Yersinia pseudotuberculosis serotype IB (strain PB1/+): ghrB, Glyoxylate/hydroxypyruvate reductase B (B2K7F1; by sequence model)
- Yersinia pseudotuberculosis serotype O:1b (strain IP 31758): ghrB, Glyoxylate/hydroxypyruvate reductase B (A7FPA2; by sequence model)
- Yersinia pseudotuberculosis serotype O:3 (strain YPIII): ghrB, Glyoxylate/hydroxypyruvate reductase B (B1JH01; by sequence model)

Literature: PMID:16742459, PMID:3548703, PMID:11237876, PMID:31488549
